Reaction: 2 reduced [NADPH--hemoprotein reductase] + (+)-valencene + 2 O2 = 2 oxidized [NADPH--hemoprotein reductase] + (+)-nootkatone + 3 H2O
Not balanced or not checked.
Compounds:
- reduced [NADPH--hemoprotein reductase] (MNXM1090405; rheaG:11964)
- (+)-valencene (MNXM3730; chebi:61700), C15H24, charge 0, SMILES C=C(C)[C@@H]1CCC2=CCC[C@@H](C)[C@]2(C)C1
- O2 (MNXM735438; chebi:15379), O2, charge 0, SMILES O=O
- oxidized [NADPH--hemoprotein reductase] (MNXM1090406; rheaG:11965)
- (+)-nootkatone (MNXM64894; chebi:81377), C15H22O, charge 0, SMILES C=C(C)[C@@H]1CCC2=CC(=O)C[C@@H](C)[C@]2(C)C1
- H2O (WATER; mnx:WATER), H2O, charge 0, SMILES [H]O[H]

The same reaction in each source database:
- Rhea: (+)-valencene + 2 reduced [NADPH--hemoprotein reductase] + 2 O2 = (+)-nootkatone + 2 oxidized [NADPH--hemoprotein reductase] + 3 H2O + 2 H(+)

Names: premnaspirodiene oxygenase
EC numbers: 1.14.14.151 (premnaspirodiene oxygenase)
Source identifiers: Rhea 57660
MetaNetX MNXR170966
